A KEGG ortholog group

The ortholog described above: mitochondrial fission protein ELM1
KEGG ortholog K27836
Symbol: ELM1

[Genes in model organisms]
  Arabidopsis thaliana (thale cress): AT5G06180, ELM1
  Oryza sativa japonica (Japanese rice): 4335794, 9270293
